A biosynthetic gene cluster
Organism: Salinispora pacifica CNY331 (NCBI taxon 1169181)
Biosynthetic class: NRPS, Type I
Locus: KB897466.1, positions 18300-48531
Annotation: completeness unknown, quality questionable, entry retired (validation failed).

Genes, in cluster order
ctg1_orf16 (195 aa, + strand). predicted role: regulatory
ctg1_orf17 (270 aa, + strand)
ctg1_orf18 (446 aa, + strand). predicted role: biosynthetic, additional
ctg1_orf19 (341 aa, + strand). predicted role: transport
ctg1_orf20 (5167 aa, + strand). predicted role: biosynthetic; domain order Condensation_Starter - AMP-binding - PCP - Condensation_DCL - AMP-binding - PCP - Epimerization - TIGR01720 - Cglyc - AMP-binding - PCP - Condensation_LCL - AMP-binding - PCP - Condensation_LCL
ctg1_orf21 (69 aa, + strand). predicted role: biosynthetic, additional
ctg1_orf22 (264 aa, + strand)
ctg1_orf23 (188 aa, + strand)
ctg1_orf24 (331 aa, + strand). predicted role: transport
ctg1_orf25 (379 aa, + strand). predicted role: transport
ctg1_orf26 (292 aa, + strand). predicted role: transport
ctg1_orf27 (526 aa, + strand)
ctg1_orf28 (188 aa, + strand)
slcA: Regulation
slcB: Methionyl-tRNA formyltransferase
slcC: Lysine/ornithine N-monooxygenase
slcD: Transport
slcE: NRPS
slcF: NRPS
slcG: Transport
slcH: Transport
slcI: Transport
slcJ: Transport
slcK: Transport
slcL: Tailoring enzyme
slcM: Tailoring enzyme

Assembly line
Modules named Unk have no recorded position, so they may be out of order or listed twice.
Module Unk01 on ctg1_orf20 (NRPS type1): adenylation selecting N5-hydroxyornithine [Structure-based inference; Sequence-based prediction]
Module Unk02 on ctg1_orf20 (NRPS type1): adenylation selecting arginine [Structure-based inference [PMID 28809850]]
Module Unk03 on ctg1_orf20 (NRPS type1): adenylation selecting N5-hydroxyornithine [Structure-based inference; Sequence-based prediction]
Module Unk04 on ctg1_orf20 (NRPS type1): adenylation selecting N5-hydroxyornithine [Structure-based inference; Sequence-based prediction]

References: PMID 28809850, doi:10.1038/ismej.2017.137

This cluster makes salinichelin A, salinichelin B, salinichelin C (MIBiG BGC0001767).

Compounds
salinichelin A: C26H46N10O10, 658.3398 Da; class Linear; SMILES CC(=O)N[C@@H](CCCN(O)C(C)=O)C(=O)N[C@H](CCCN=C(N)N)C(=O)N(O)CCC[C@@H]1NC(=O)[C@H](CCCN(O)C=O)NC1=O; structure evidence: NMR [doi:10.1038/ismej.2017.137]
salinichelin B: C27H48N10O10, 672.3555 Da; class Linear; SMILES CC(=O)N[C@@H](CCCN(O)C(C)=O)C(=O)N[C@H](CCCN=C(N)N)C(=O)N(O)CCC[C@@H]1NC(=O)[C@H](CCCN(O)C(C)=O)NC1=O; bioactivity: siderophore; structure evidence: NMR [doi:10.1038/ismej.2017.137]
salinichelin C: C27H48N10O10, 672.3555 Da; class Linear; SMILES CCC(=O)N[C@@H](CCCN(O)C(C)=O)C(=O)N[C@H](CCCN=C(N)N)C(=O)N(O)CCC[C@@H]1NC(=O)[C@H](CCCN(O)C=O)NC1=O; structure evidence: NMR [doi:10.1038/ismej.2017.137]; Mass spectrometry [PMID 28809850]